Sphingosine 1-phosphate (cpd03651) in ModelSEED biochemistry

formula C18H37NO5P, charge -1, mass 379.0; SMILES CCCCCCCCCCCCC/C=C/[C@@H](O)[C@@H]([NH3+])COP(=O)([O-])[O-]; InChIKey DUYSYHSSBDVJSM-KRWOKUGFSA-M

Synonyms: (2S,3R,4E)-2-ammonio-3-hydroxyoctadec-4-en-1-yl phosphate; (2S,3R,4E)-2-azaniumyl-3-hydroxyoctadec-4-en-1-yl phosphate; S1P; Sphing-4-enine 1-phosphate; sphing-4-enine 1-phosphate; sphingosine 1-phosphate anion; sphingosine-1-phosphate

KEGG C06124; MetaCyc CPD3DJ-11366; ChEBI 60119; BiGG sphs1p

Formed in:
- ATP + Sphingoid <=> ADP + H+ + Sphingosine 1-phosphate (rxn01411, EC 2.7.1.91)
- Phosphoethanolamine + Hexadecenal <=> Sphingosine 1-phosphate (rxn03458, EC 4.1.2.-, 4.1.2.27)
- Sphingosine 1-phosphate [inside] <=> Sphingosine 1-phosphate [outside] (rxn50851)
- H2O + Sphingosyl-phosphocholine => H+ + Choline + Sphingosine 1-phosphate (rxn50904)
- H2O [inside] + ATP [inside] + Sphingosine 1-phosphate [inside] => ADP [inside] + Phosphate [inside] + H+ [inside] + Sphingosine 1-phosphate [outside] (rxn50911)
Consumed in:
- 2 H+ + Sphingosine 1-phosphate <=> Phosphoethanolamine + Hexadecanal (rxn04374, EC 4.1.2.27)
- H2O + Sphingosine 1-phosphate => Phosphate + Sphingoid (rxn04377, EC 3.1.3.-, 3.1.3.4)
- Sphingosine 1-phosphate <=> Phosphoethanolamine + 2-trans-Hexadecenal (rxn31869, EC 4.1.2.27)